Mangafodipir
KEGG drug group DG01185

Members:
* D08262  Mangafodipir (INN)
* D04848  Mangafodipir trisodium (USAN)

Comment:
* ATC code: V08CA05
